Ligand: CSF1R
Organism: Homo sapiens
Protein name: Macrophage colony-stimulating factor 1 receptor

Receptors in cell-cell communication lists:
CSF1 (Macrophage colony-stimulating factor 1): listed by HPMR (via LIANA); most lists have ligand and receptor the other way round
LY6G6F (Lymphocyte antigen 6 complex locus protein G6f): listed by Cellinker (via LIANA)
PRLR (Prolactin receptor): listed by Cellinker (via LIANA)
PRTG (Protogenin): listed by Cellinker (via LIANA)
TEK (Angiopoietin-1 receptor): listed by Cellinker (via LIANA)